Fpr2+Fpr3
Organism: Mus musculus

Ligands in cell-cell communication lists:
1. Anxa1 (Annexin A1): listed by CellChatDB v2; ANNEXIN signalling; secreted signaling; PMID 22610094